MNXR206671: reaction in the MetaNetX namespace

Reaction: myo-inositol (MNXM1105941) + phosphatidate(2-) (MNXM1564049) + H(+) (MNXM1) = 1-phosphatidyl-1D-myo-inositol(1-) (MNXM1564054) + H2O (WATER)
Mass and charge balanced.
Compounds:
- myo-inositol (MNXM1105941; chebi:17268), C6H12O6, charge 0, SMILES O[C@H]1[C@H](O)[C@@H](O)[C@H](O)[C@@H](O)[C@H]1O
- phosphatidate(2-) (MNXM1564049; vmhM:pa_hs), C5H5O8P*2, charge -2, SMILES [*]C(=O)OCC(COP(=O)([O-])[O-])OC([*])=O
- H(+) (MNXM1; mnx:PROTON), H, charge 1, SMILES [H+]
- 1-phosphatidyl-1D-myo-inositol(1-) (MNXM1564054; vmhM:pail_hs), C11H16O13P*2, charge -1, SMILES [*]C(=O)OC[C@H](COP(=O)([O-])O[C@@H]1[C@H](O)[C@H](O)[C@@H](O)[C@H](O)[C@H]1O)OC([*])=O
- H2O (WATER; mnx:WATER), H2O, charge 0, SMILES [H]O[H]

The same reaction in each source database:
- VMH RE3273C: Water + 1-phosphatidyl-1D-myo-inositol(1-) => h + phosphatidate(2-) + myo-inositol
- VMH RE3273G: Water + 1-phosphatidyl-1D-myo-inositol(1-) => h + phosphatidate(2-) + myo-inositol
- VMH RE3273R: Water + 1-phosphatidyl-1D-myo-inositol(1-) => h + phosphatidate(2-) + myo-inositol
